Pathway: peptidoglycan biosynthesis
Organism: Chlamydia abortus (strain DSM 27085 / S26/3) (Chlamydophila abortus)

Class: Cell wall biogenesis

Member: Phospho-N-acetylmuramoyl-pentapeptide-transferase, gene mraY (CAB834), UniProt Q5L520, EC 2.7.8.13
  UDP-N-acetyl-alpha-D-muramoyl-L-alanyl-gamma-D-glutamyl-meso-2,6-diaminopimeloyl-D-alanyl-D-alanine + di-trans,octa-cis-undecaprenyl phosphate = di-trans,octa-cis-undecaprenyl diphospho-N-acetyl-alpha-D-muramoyl-L-alanyl-D-glutamyl-meso-2,6-diaminopimeloyl-D-alanyl-D-alanine + UMP [RHEA:28386]
  Cofactors: Mg(2+)
  Location: Cell inner membrane; Multi-pass membrane protein
  Function: Catalyzes the initial step of the lipid cycle reactions in the biosynthesis of the cell wall peptidoglycan: transfers peptidoglycan precursor phospho-MurNAc-pentapeptide from UDP-MurNAc-pentapeptide onto the lipid carrier undecaprenyl phosphate, yielding undecaprenyl-pyrophosphoryl-MurNAc-pentapeptide, known as lipid I.
  Evidence for the pathway: by sequence model
Member: UDP-N-acetylglucosamine 1-carboxyvinyltransferase, gene murA (CAB168), UniProt Q5L6U5, EC 2.5.1.7
  phosphoenolpyruvate + UDP-N-acetyl-alpha-D-glucosamine = UDP-N-acetyl-3-O-(1-carboxyvinyl)-alpha-D-glucosamine + phosphate [RHEA:18681]
  Location: Cytoplasm
  Evidence for the pathway: by sequence model
Member: UDP-N-acetylenolpyruvoylglucosamine reductase, gene murB (CAB741), UniProt Q5L5A3, EC 1.3.1.98
  UDP-N-acetyl-alpha-D-muramate + NADP(+) = UDP-N-acetyl-3-O-(1-carboxyvinyl)-alpha-D-glucosamine + NADPH + H(+) [RHEA:12248]
  Cofactors: FAD
  Location: Cytoplasm
  Evidence for the pathway: by sequence model
Member: UDP-N-acetylmuramoylalanine--D-glutamate ligase, gene murD (CAB833), UniProt Q5L521, EC 6.3.2.9
  UDP-N-acetyl-alpha-D-muramoyl-L-alanine + D-glutamate + ATP = UDP-N-acetyl-alpha-D-muramoyl-L-alanyl-D-glutamate + ADP + phosphate + H(+) [RHEA:16429]
  Location: Cytoplasm
  Evidence for the pathway: by sequence model
Member: UDP-N-acetylmuramoyl-L-alanyl-D-glutamate--2,6-diaminopimelate ligase, gene murE (CAB363), UniProt Q5L6B2, EC 6.3.2.13
  UDP-N-acetyl-alpha-D-muramoyl-L-alanyl-D-glutamate + meso-2,6-diaminopimelate + ATP = UDP-N-acetyl-alpha-D-muramoyl-L-alanyl-gamma-D-glutamyl-meso-2,6-diaminopimelate + ADP + phosphate + H(+) [RHEA:23676]
  Cofactors: Mg(2+)
  Location: Cytoplasm
  Function: Catalyzes the addition of meso-diaminopimelic acid to the nucleotide precursor UDP-N-acetylmuramoyl-L-alanyl-D-glutamate (UMAG) in the biosynthesis of bacterial cell-wall peptidoglycan.
  Evidence for the pathway: by sequence model
Member: UDP-N-acetylglucosamine--N-acetylmuramyl-(pentapeptide) pyrophosphoryl-undecaprenol N-acetylglucosamine transferase, gene murG (CAB830), UniProt Q5L524, EC 2.4.1.227
  di-trans,octa-cis-undecaprenyl diphospho-N-acetyl-alpha-D-muramoyl-L-alanyl-D-glutamyl-meso-2,6-diaminopimeloyl-D-alanyl-D-alanine + UDP-N-acetyl-alpha-D-glucosamine = di-trans,octa-cis-undecaprenyl diphospho-[N-acetyl-alpha-D-glucosaminyl-(1->4)]-N-acetyl-alpha-D-muramoyl-L-alanyl-D-glutamyl-meso-2,6-diaminopimeloyl-D-alanyl-D-alanine + UDP + H(+) [RHEA:31227]
  Location: Cell inner membrane; Peripheral membrane protein; Cytoplasmic side
  Evidence for the pathway: by sequence model
